Organism: Mus musculus

Receptors in cell-cell communication lists:
1. Cd9 (CD9 antigen): listed by CellTalkDB; PMID 11294888

Ligand: Adam3
Protein name: A disintegrin and metallopeptidase domain 3